Lipopolysaccharide Biosynthesis / Recycling in Escherichia coli O103:H2 str. 12009
Subsystem of iECO103_1326, a genome-scale metabolic model of Escherichia coli O103:H2 str. 12009. It holds 56 reactions and 43 genes.

- ATP [cytosol] + Core oligosaccharide lipid A [cytosol] + H2O [cytosol] -> ADP [cytosol] + Core oligosaccharide lipid A [periplasm] + H+ [cytosol] + Phosphate [cytosol]. Core oligosaccharide lipid A transport via ABC system (periplasm), encoded by msbA. MetaNetX MNXR96844.
- Core oligosaccharide lipid A + Undecaprenyl diphosphate -> Core oligosaccharide lipid A diphosphate + Undecaprenyl phosphate in the periplasm. Lipid A core kinase (periplasm), encoded by yeiU. MetaNetX MNXR96842.
- ATP [cytosol] + Core oligosaccharide lipid A diphosphate [periplasm] + H2O [cytosol] -> ADP [cytosol] + Core oligosaccharide lipid A diphosphate [extracellular space] + H+ [cytosol] + Phosphate [cytosol]. Core oligosaccharide lipid A diphosphate transport via ABC system (periplasm to extracellular), encoded by lptA and lptB and lptC and lptF and lptG. MetaNetX MNXR96843.
- Undecaprenyl phosphate [periplasm] -> Undecaprenyl phosphate [cytosol]. Undecaprenyl phosphate transport (cytoplasm to periplasm), no gene assigned. MetaNetX MNXR105045.
- Undecaprenyl phosphate + Uridine 5''-diphospho-{beta}-4-deoxy-4-formamido-L-arabinose -> Undecaprenyl phosphate-4-amino-4-formyl-L-arabinose + UDP in the cytosol. Undecaprenyl phosphate-L-Ara4FN transferase, encoded by arnC. MetaNetX MNXR105133.
- H2O + Undecaprenyl phosphate-4-amino-4-formyl-L-arabinose -> Formate + Undecaprenyl phosphate-4-amino-4-deoxy-L-arabinose in the cytosol. Undecaprenyl phosphate-L-Ara4FN formylase, encoded by arnD. MetaNetX MNXR105132.
- Undecaprenyl phosphate-4-amino-4-deoxy-L-arabinose [cytosol] -> Undecaprenyl phosphate-4-amino-4-deoxy-L-arabinose [periplasm]. Transport (cytoplasm to periplasm), encoded by arnE and arnF. MetaNetX MNXR105114.
- Core oligosaccharide lipid A + Undecaprenyl phosphate-4-amino-4-deoxy-L-arabinose -> 4-Amino-4-deoxy-L-arabinose modified core oligosaccharide lipid A + Undecaprenyl phosphate in the periplasm. 4-amino-4-deoxy-L-arabinotransferase (LPS lipid A modification, periplasmic face of membrane)), encoded by arnT. MetaNetX MNXR100954.
- 4-Amino-4-deoxy-L-arabinose modified core oligosaccharide lipid A [periplasm] + ATP [cytosol] + H2O [cytosol] -> 4-Amino-4-deoxy-L-arabinose modified core oligosaccharide lipid A [extracellular space] + ADP [cytosol] + H+ [cytosol] + Phosphate [cytosol]. Arabinose modified core oligosaccharide lipid A transport via ABC system (periplasm to extracellular), encoded by lptA and lptB and lptC and lptF and lptG. MetaNetX MNXR95378.
- ATP [cytosol] + Core oligosaccharide lipid A [periplasm] + H2O [cytosol] -> ADP [cytosol] + Core oligosaccharide lipid A [extracellular space] + H+ [cytosol] + Phosphate [cytosol]. Core oligosaccharide lipid A transport via ABC system (periplasm to extracellular), encoded by lptA and lptB and lptC and lptF and lptG. MetaNetX MNXR96845.
- Core oligosaccharide lipid A + H+ + Hexadecanoate (n-C16:0) -> H2O + Hepta-acylated core oligosaccharide lipid A (E. coli) in the extracellular space. Core oligosaccharide lipid A:hexadecanoate transferase (n-C16:0) (extracellular membrane), encoded by crcA. MetaNetX MNXR101078.
- ATP [cytosol] + (enterobacterial common antigen)x4 core oligosaccharide lipid A [periplasm] + H2O [cytosol] -> ADP [cytosol] + (enterobacterial common antigen)x4 core oligosaccharide lipid A [extracellular space] + H+ [cytosol] + Phosphate [cytosol]. Enterobacterial common antigen (x4) core oligosaccharide lipid A transport via ABC system (periplasm to extracellular), encoded by lptA and lptB and lptC and lptF and lptG. MetaNetX MNXR97871.
- Undecaprenyl-diphospho N-acetylglucosamine-N-acetylmannosaminuronate-N-acetamido-4,6-dideoxy-D-galactose [cytosol] -> Undecaprenyl-diphospho N-acetylglucosamine-N-acetylmannosaminuronate-N-acetamido-4,6-dideoxy-D-galactose [periplasm]. Enterobacterial common antigen transferase (flippase, cytoplasm to periplasm), encoded by wzxE. MetaNetX MNXR97878.
- 2 Undecaprenyl-diphospho N-acetylglucosamine-N-acetylmannosaminuronate-N-acetamido-4,6-dideoxy-D-galactose -> (enterobacterial common antigen)x2 undecaprenyl-diphosphate + H+ + Undecaprenyl diphosphate in the periplasm. Enterobacterial common antigen polymerase (periplasm), encoded by wzyE and wzzE. MetaNetX MNXR97874.
- (enterobacterial common antigen)x2 undecaprenyl-diphosphate + Undecaprenyl-diphospho N-acetylglucosamine-N-acetylmannosaminuronate-N-acetamido-4,6-dideoxy-D-galactose -> (enterobacterial common antigen)x3 undecaprenyl-diphosphate + H+ + Undecaprenyl diphosphate in the periplasm. Enterobacterial common antigen polymerase (periplasm), encoded by wzyE and wzzE. MetaNetX MNXR142826.
- (enterobacterial common antigen)x3 undecaprenyl-diphosphate + Undecaprenyl-diphospho N-acetylglucosamine-N-acetylmannosaminuronate-N-acetamido-4,6-dideoxy-D-galactose -> (enterobacterial common antigen)x4 undecaprenyl-diphosphate + H+ + Undecaprenyl diphosphate in the periplasm. Enterobacterial common antigen polymerase (periplasm), encoded by wzyE and wzzE. MetaNetX MNXR142827.
- Inner core oligosaccharide lipid A (E coli) + UDPglucose -> Glucosyl-inner core oligosaccharide lipid A + H+ + UDP in the cytosol. Glucosyltransferase I (LPS core synthesis), encoded by rfaG. MetaNetX MNXR143137.
- ATP [cytosol] + H2O [cytosol] + KDO(2)-lipid IV(A) [periplasm] -> ADP [cytosol] + H+ [cytosol] + KDO(2)-lipid IV(A) [extracellular space] + Phosphate [cytosol]. KDO(2)-lipid IV A transport via ABC system (periplasm to extracellular), encoded by lptA and lptB and lptC and lptF and lptG. MetaNetX MNXR100900.
- D-Arabinose 5-phosphate + H2O + Phosphoenolpyruvate -> 3-Deoxy-D-manno-octulosonate 8-phosphate + Phosphate in the cytosol. 3-deoxy -D-manno-octulosonic -acid 8-phosphate synthase (EC 2.5.1.55), encoded by kdsA. Rhea 14054, 14053; KEGG R03254; MetaNetX MNXR141202.
- H2O + 3-Deoxy-D-manno-octulosonate 8-phosphate -> 3-Deoxy-D-manno-2-octulosonate + Phosphate in the cytosol. 3-deoxy-manno-octulosonate-8-phosphatase (EC 3.1.3.45), encoded by kdsC. Rhea 11501, 11503; MetaNetX MNXR141191.
- CTP + 3-Deoxy-D-manno-2-octulosonate -> CMP-3-deoxy-D-manno-octulosonate + Diphosphate in the cytosol. 3-deoxy-manno-octulosonate cytidylyltransferase (EC 2.7.7.38), encoded by kdsB. Rhea 23449, 23448; MetaNetX MNXR100932.
- CMP-3-deoxy-D-manno-octulosonate + 2,3,2'3'-Tetrakis(beta-hydroxymyristoyl)-D-glucosaminyl-1,6-beta-D-glucosamine 1,4'-bisphosphate -> CMP + H+ + KDO-lipid IV(A) in the cytosol. 3-deoxy-D-manno-octulosonic acid transferase (EC 2.4.99.12), encoded by kdtA. Rhea 28067, 28068; KEGG R04658; MetaNetX MNXR101683.
- CMP-3-deoxy-D-manno-octulosonate + KDO-lipid IV(A) -> CMP + H+ + KDO(2)-lipid IV(A) in the cytosol. 3-deoxy-D-manno-octulosonic acid transferase (EC 2.4.99.13), encoded by kdtA. Rhea 28063, 28062; KEGG R05074, R06285; MetaNetX MNXR101684.
- Dodecanoyl-ACP (n-C12:0ACP) + KDO(2)-lipid IV(A) -> Acyl carrier protein + KDO(2)-lipid IV(A) with laurate in the cytosol. Endotoxin Synthesis (lauroyl transferase) (EC 2.3.1.241), encoded by lpxL. MetaNetX MNXR97899.
- (R)-3-Hydroxytetradecanoyl-[acyl-carrier protein] + UDP-N-acetyl-D-glucosamine <-> Acyl carrier protein + UDP-3-O-(3-hydroxytetradecanoyl)-N-acetylglucosamine in the cytosol. UDP-N-acetylglucosamine acyltransferase (EC 2.3.1.129), encoded by acpP and lpxA. KEGG R04567; MetaNetX MNXR105028.
- H2O + UDP-3-O-(3-hydroxytetradecanoyl)-N-acetylglucosamine -> Acetate + UDP-3-O-(3-hydroxytetradecanoyl)-D-glucosamine in the cytosol. UDP-3-O-acetylglucosamine deacetylase (EC 3.5.1.108), encoded by lpxC. Rhea 25212, 25209; KEGG R04587; MetaNetX MNXR105110.
- (R)-3-Hydroxytetradecanoyl-[acyl-carrier protein] + UDP-3-O-(3-hydroxytetradecanoyl)-D-glucosamine -> Acyl carrier protein + H+ + UDP-2,3-bis(3-hydroxytetradecanoyl)glucosamine in the cytosol. UDP-3-O-(3-hydroxymyristoyl)glucosamine acyltransferase (EC 2.3.1.191), encoded by lpxD. KEGG R04550; MetaNetX MNXR105007.
- 2,3-Bis(3-hydroxytetradecanoyl)-beta-D-glucosaminyl 1-phosphate + UDP-2,3-bis(3-hydroxytetradecanoyl)glucosamine -> H+ + Lipid A Disaccharide + UDP in the cytosol. Lipid A disaccaride synthase (EC 2.4.1.182), encoded by lpxB. Rhea 22668, 22669; KEGG R04606; MetaNetX MNXR101119.
- ATP + Lipid A Disaccharide -> ADP + H+ + 2,3,2'3'-Tetrakis(beta-hydroxymyristoyl)-D-glucosaminyl-1,6-beta-D-glucosamine 1,4'-bisphosphate in the cytosol. Tetraacyldisaccharide 4'kinase (EC 2.7.1.130), encoded by lpxK. Rhea 20702, 20701; KEGG R04657; MetaNetX MNXR104762.
- H2O + UDP-2,3-bis(3-hydroxytetradecanoyl)glucosamine -> 2 H+ + 2,3-Bis(3-hydroxytetradecanoyl)-beta-D-glucosaminyl 1-phosphate + UMP in the cytosol. UDP-sugar hydrolase (EC 3.6.1.54), encoded by lpxH. Rhea 25216, 25215; KEGG R04549; MetaNetX MNXR105170.
- KDO(2)-lipid IV(A) with laurate + Myristoyl-ACP (n-C14:0ACP) -> Acyl carrier protein + KDO(2)-lipid (A) in the cytosol. Endotoxin Synthesis (myristoyl transferase) (EC 2.3.1.243), encoded by lpxM. MetaNetX MNXR97901.
- ATP [cytosol] + H2O [cytosol] + KDO(2)-lipid (A) [cytosol] -> ADP [cytosol] + H+ [cytosol] + KDO(2)-lipid (A) [periplasm] + Phosphate [cytosol]. Lipid A transport via ABC system (periplasm), encoded by msbA. Rhea 35251, 35254; MetaNetX MNXR101082.
- ATP [cytosol] + H2O [cytosol] + KDO(2)-lipid (A) [periplasm] -> ADP [cytosol] + H+ [cytosol] + KDO(2)-lipid (A) [extracellular space] + Phosphate [cytosol]. Lipid A transport via ABC system (periplasm to extracellular), encoded by lptA and lptB and lptC and lptF and lptG. MetaNetX MNXR101083.
- H+ + Hexadecanoate (n-C16:0) + KDO(2)-lipid (A) -> H2O + Hepta-acylated KDO(2)-lipid (A) in the extracellular space. Lipid A:hexadecanoate transferase (n-C16:0) (extracellular membrane), encoded by crcA. MetaNetX MNXR101079.
- KDO(2)-lipid (A) + Phosphatidylethanolamine (dihexadec-9enoyl, n-C16:1) -> 1,2-Diacyl-sn-glycerol (dihexadec-9-enoyl, n-C16:1) + Phosphoethanolamine KDO(2)-lipid (A) in the periplasm. Phosphoethanolamine transferase (c-C16:1), encoded by eptB. MetaNetX MNXR102499.
- ATP [cytosol] + Phosphoethanolamine KDO(2)-lipid (A) [periplasm] + H2O [cytosol] -> ADP [cytosol] + Phosphoethanolamine KDO(2)-lipid (A) [extracellular space] + H+ [cytosol] + Phosphate [cytosol]. Phosphoethanolamine lipid A transport via ABC system (periplasm to extracellular), encoded by lptA and lptB and lptC and lptF and lptG. MetaNetX MNXR97922.
- KDO(2)-lipid (A) + Phosphatidylethanolamine (dioctadec-11-enoyl, n-C18:1) -> 1,2-Diacyl-sn-glycerol (dioctadec-11-enoyl, n-C18:1) + Phosphoethanolamine KDO(2)-lipid (A) in the periplasm. Phosphoethanolamine transferase (c-C16:1), encoded by eptB. MetaNetX MNXR102500.
- ADP-L-glycero-D-manno-heptose + KDO(2)-lipid (A) -> ADP + H+ + Heptosyl-kdo2-lipidA in the cytosol. Heptosyltransferase I (LPS core synthesis) (EC 2.4), encoded by rfaC. Rhea 28404, 28405; MetaNetX MNXR100602.
- ADP-L-glycero-D-manno-heptose + Heptosyl-kdo2-lipidA -> ADP + H+ + Heptosyl-heptosyl-kdo2-lipidA in the cytosol. Heptosyltransferase II (LPS core synthesis) (EC 2), encoded by rfaF. Rhea 28539, 28540; MetaNetX MNXR100604.
- ATP + Heptosyl-heptosyl-kdo2-lipidA -> ADP + H+ + Phospho-heptosyl-heptosyl-kdo2-lipidA in the cytosol. LPS heptose kinase I (LPS core synthesis), encoded by rfaP. MetaNetX MNXR138511.
- ADP-L-glycero-D-manno-heptose + Phospho-heptosyl-heptosyl-kdo2-lipidA -> ADP + H+ + Heptosyl-phospho-heptosyl-heptosyl-kdo2-lipidA in the cytosol. Heptosyltransferase III (LPS core synthesis), encoded by rfaQ. MetaNetX MNXR100606.
- Cis-hexadec-9-enoyl-[acyl-carrier protein] (n-C16:1) + KDO(2)-lipid IV(A) -> Acyl carrier protein + KDO(2)-lipid IV(A) with palmitoleoyl in the cytosol. Endotoxin Synthesis (palmitoleoyl ACP), encoded by ddg. MetaNetX MNXR97903.
- KDO(2)-lipid IV(A) with palmitoleoyl + Myristoyl-ACP (n-C14:0ACP) -> Acyl carrier protein + Cold adapted KDO(2)-lipid (A) in the cytosol. Endotoxin Synthesis (myristoyl transferase), encoded by lpxM. MetaNetX MNXR97904.
- ATP [cytosol] + H2O [cytosol] + Cold adapted KDO(2)-lipid (A) [cytosol] -> ADP [cytosol] + H+ [cytosol] + Cold adapted KDO(2)-lipid (A) [periplasm] + Phosphate [cytosol]. Lipid (cold) A transport via ABC system (periplasm), encoded by msbA. MetaNetX MNXR101077.
- ATP [cytosol] + H2O [cytosol] + Cold adapted KDO(2)-lipid (A) [periplasm] -> ADP [cytosol] + H+ [cytosol] + Cold adapted KDO(2)-lipid (A) [extracellular space] + Phosphate [cytosol]. Cold lipid A transport via ABC system (periplasm to extracellular), encoded by lptA and lptB and lptC and lptF and lptG. MetaNetX MNXR96766.
- ATP [cytosol] + H2O [cytosol] + (O16 antigen)x4 core oligosaccharide lipid A [periplasm] -> ADP [cytosol] + H+ [cytosol] + (O16 antigen)x4 core oligosaccharide lipid A [extracellular space] + Phosphate [cytosol]. O16 antigen (x4) core oligosaccharide lipid A transport via ABC system (periplasm to extracellular), encoded by lptA and lptB and lptC and lptF and lptG. MetaNetX MNXR102075.
- Acetyl-CoA + Rhamanosyl-N-acetylglucosamyl-undecaprenyl diphosphate -> O-acetyl-rhamanosyl-N-acetylglucosamyl-undecaprenyl diphosphate + Coenzyme A in the cytosol. Rhamanosyl-N-acetylglucosamyl-undecaprenyl diphosphate O-acetyltransferase (LPS O16 antigen biosynthesis), encoded by wbbJ. MetaNetX MNXR102081.
- Galactofuranosyl-glucosyl-O-acetyl-rhamanosyl-N-acetylglucosamyl-undecaprenyl diphosphate + UDPglucose -> H+ + O16 antigen undecaprenyl diphosphate + UDP in the cytosol. Glucosyltransferase II (LPS O16 antigen biosynthesis), no gene assigned. MetaNetX MNXR143259.
- Sedoheptulose 7-phosphate -> D-Glycero-D-manno-heptose 7-phosphate in the cytosol. Sedoheptulose 7-phosphate isomerase (EC 5.3.1.28), encoded by lpcA. KEGG R05645, R09768; MetaNetX MNXR139387.
- ATP + D-Glycero-D-manno-heptose 7-phosphate -> ADP + D-Glycero-D-manno-heptose 1,7-bisphosphate + H+ in the cytosol. D-glycero-D-manno-heptose 7-phosphate kinase, encoded by rfaE. MetaNetX MNXR143147.
- D-Glycero-D-manno-heptose 1,7-bisphosphate + H2O -> D-Glycero-D-manno-heptose 1-phosphate + Phosphate in the cytosol. D-glycero-D-manno-heptose 1,7-bisphosphate phosphatase, encoded by gmhB. MetaNetX MNXR100380.
- ATP + D-Glycero-D-manno-heptose 1-phosphate + H+ -> ADP-D-glycero-D-manno-heptose + Diphosphate in the cytosol. D-glycero-D-manno-hepose 1-phosphate adenyltransferase (EC 2.7.7.70), encoded by rfaE. Rhea 27468, 27466; KEGG R05644; MetaNetX MNXR100378.
- ADP-D-glycero-D-manno-heptose -> ADP-L-glycero-D-manno-heptose in the cytosol. ADP-D-glycero-D-manno-heptose epimerase (EC 5.1.3.20), encoded by rfaD. Rhea 17579, 17578; KEGG R05176; MetaNetX MNXR95551.
- Nicotinamide adenine dinucleotide + UDP-D-glucuronate -> CO2 + Nicotinamide adenine dinucleotide - reduced + UDP-4-keto-pyranose in the cytosol. UDP-glucuronate C-4'' decarboxylase (EC 1.1.1.305), encoded by arnA. Rhea 24703, 24705; KEGG R07658; MetaNetX MNXR105064.
- L-Glutamate + UDP-4-keto-pyranose <-> 2-Oxoglutarate + Uridine 5''-diphospho-{beta}-4-deoxy-4-amino-L-arabinose in the cytosol. UDP-4''-ketopentose:UDP-4-amino-4-deoxy-L-arabinose aminotransferase (EC 2.6.1.87), encoded by arnB. Rhea 24712, 24710; KEGG R07659; MetaNetX MNXR105074.
- 10-Formyltetrahydrofolate + Uridine 5''-diphospho-{beta}-4-deoxy-4-amino-L-arabinose -> H+ + 5,6,7,8-Tetrahydrofolate + Uridine 5''-diphospho-{beta}-4-deoxy-4-formamido-L-arabinose in the cytosol. UDP-L-Ara4N formyltransferase (EC 2.1.2.13), encoded by arnA. Rhea 24708, 24706; KEGG R07660; MetaNetX MNXR105113.